Bundle sheath, ears
Zea mays, GreenCells

Tissue: ears

Published markers (1):
- Zm00001d029607:  -; https://doi.org/10.1016/j.devcel.2020.12.015
